hsa-miR-1285-3p
Homo sapiens, DIANA-TarBase

Experimentally supported targets (13):
ATG4A, CABLES1, CD22, CRTC3, DIAPH1, ETFA, LNPEP, RUNX2, SKI, SMYD5, TATDN3, TIPARP, ZNF438
